GALT (galactose-1-phosphate uridylyltransferase)
Signalling relations curated in SPIKE. Organism: Homo sapiens.

Interacts with: TRIP13 (IP) [PMID 16189514]